# 30S ribosomal protein S10 (rpsJ, b3321, UniProt P0A7R5)

Organism: Escherichia coli K-12 MG1655
General function: translation
Specific function: Involved in the binding of tRNA to the ribosomes.

## Gene Ontology
Function: cytosolic small ribosomal subunit; structural constituent of ribosome; translation; tRNA binding